Compound: Serratine
KEGG compound C09901

[Properties]
- Formula: C16H25NO3
- Exact mass: 279.1834
- Mol weight: 279.37

[Cross-references]
- CAS: 15252-93-4
- PubChem: 12087
- ChEBI: 9121
- KNApSAcK: C00001958
- J-GLOBAL: J676.950K
